A drug

Properties
Formula: C25H28ClN5O5S2
Exact mass: 577.1220
Mol weight: 578.11

Efficacy
Antineoplastic, Sumoylation inhibitor

Targets
UBLE1

Pathways of the targets
Ubiquitin mediated proteolysis (hsa04120)

Name of this drug: Subasumstat (USAN/INN)
KEGG drug D12268

Classification
Target-based classification of drugs > Enzymes > Ligases (EC6) > Ubiquitin activating enzyme > UBLE1

Cross-references
CAS: 1858276-04-6
PubChem: 497620681
